O1a-O2a:*-C1y:C1z-C1z
KEGG reaction class RC00028 (atom-type changes at the reaction centre, the different atoms and the matched atoms)

Substrate-product pairs
* N-Acetylneuraminate / N-Acetyl-D-galactosaminyl-(N-acetylneuraminyl)-D-galactosyl-D-glucosylceramide
* N-Acetylneuraminate / GT1b
* Sucrose / D-Fructose
* D-Fructose / Stachyose
* D-Fructose / 3-Ketosucrose
* Sucrose 6'-phosphate / beta-D-Fructose 6-phosphate
* N-Acetylneuraminate / N-Acetylneuraminyl-D-galactosyl-N-acetyl-D-galactosaminyl-(N-acetylneuraminyl)-D-galactosyl-D-glucosylceramide
* D-Fructose 6-phosphate / Sucrose 6'-phosphate
* D-Fructose 6-phosphate / beta-D-Fructofuranosyl-alpha-D-mannopyranoside 6F-phosphate
* Premithramycinone / Premithramycin A1
* D-Fructose / Raffinose
* Erythromycin C / Megalomicin A
* N-Acetylneuraminate / GM3
* N-Acetylneuraminate / GM4
* 100-2 / Aquayamycin
* Sucrose / beta-D-Fructose

Reactions
* N-Acetyl-D-galactosaminyl-(N-acetylneuraminyl)-D-galactosyl-D-glucosylceramide + H2O <=> GA2 + N-Acetylneuraminate (R04634)
* GT1b + H2O <=> GD1b + N-Acetylneuraminate (R05117)
* Sucrose + H2O <=> D-Fructose + D-Glucose (R00801)
* Stachyose + H2O <=> D-Gal alpha 1->6D-Gal alpha 1->6D-Glucose + D-Fructose (R03635)
* 3-Ketosucrose + H2O <=> 3-Dehydro-D-glucopyranose + D-Fructose (R13128)
* Sucrose + Orthophosphate <=> D-Fructose + D-Glucose 1-phosphate (R00803)
* Sucrose 6'-phosphate + Orthophosphate <=> D-Glucose 1-phosphate + beta-D-Fructose 6-phosphate (R10987)
* D-Galactosyl-N-acetyl-D-galactosaminyl-(N-acetylneuraminyl)-D-galactosyl-D-glucosylceramide + N-Acetylneuraminate <=> N-Acetylneuraminyl-D-galactosyl-N-acetyl-D-galactosaminyl-(N-acetylneuraminyl)-D-galactosyl-D-glucosylceramide + H2O (R04650)
* UDP-glucose + D-Fructose 6-phosphate <=> UDP + Sucrose 6'-phosphate (R00766)
* Sucrose + Dextran <=> D-Fructose + Dextran (R02120)
* GDP-mannose + D-Fructose 6-phosphate <=> GDP + beta-D-Fructofuranosyl-alpha-D-mannopyranoside 6F-phosphate (R08947)
* ADP + Sucrose <=> ADP-glucose + D-Fructose (R08676)
* Sucrose + Amylose <=> D-Fructose + Amylose (R01823)
* Premithramycinone + dTDP-D-olivose <=> Premithramycin A1 + dTDP (R06716)
* Raffinose + H2O <=> Melibiose + D-Fructose (R02410)
* Erythromycin C + dTDP-L-megosamine <=> Megalomicin A + dTDP (R06506)
* Lactosylceramide + N-Acetylneuraminate <=> GM3 + H2O (R03491)
* UDP-glucose + D-Fructose <=> UDP + Sucrose (R00806)
* Galactosylceramide + N-Acetylneuraminate <=> GM4 + H2O (R04018)
* Aquayamycin + dTDP-beta-L-rhodinose <=> 100-2 + dTDP (R06666)
* Sucrose + H2O <=> beta-D-Fructose + alpha-D-Glucose (R00802)

Pathways
* Galactose metabolism (rn00052)
* Starch and sucrose metabolism (rn00500)
* Biosynthesis of 12-, 14- and 16-membered macrolides (rn00522)
* Biosynthesis of type II polyketide products (rn01057)
* Metabolic pathways (rn01100)
* Biosynthesis of secondary metabolites (rn01110)

Orthologs
* dextransucrase [EC:2.4.1.5] (K00689)
* sucrose phosphorylase [EC:2.4.1.7] (K00690)
* sucrose synthase [EC:2.4.1.13] (K00695)
* sucrose-phosphate synthase [EC:2.4.1.14] (K00696)
* oligo-1,6-glucosidase [EC:3.2.1.10] (K01182)
* sialidase-1 [EC:3.2.1.18] (K01186)
* alpha-glucosidase [EC:3.2.1.20] (K01187)
* beta-fructofuranosidase [EC:3.2.1.26] (K01193)
* sucrase-isomaltase [EC:3.2.1.48 3.2.1.10] (K01203)
* amylosucrase [EC:2.4.1.4] (K05341)
* maltase-glucoamylase [EC:3.2.1.20 3.2.1.3] (K12047)
* lysosomal alpha-glucosidase [EC:3.2.1.20] (K12316)
* neutral alpha-glucosidase C [EC:3.2.1.20] (K12317)
* sialidase-2/3/4 [EC:3.2.1.18] (K12357)
* mannosylfructose-phosphate synthase [EC:2.4.1.246] (K13058)
* sulfoquinovosidase [EC:3.2.1.199] (K15922)
* glycosyltransferase (K15937)
* glycosyltransferase [EC:2.4.1.-] (K15960)
* TDP-megosamine glycosyltransferase (K15998)
* TDP-megosamine glycosyltransferase auxiliary protein (K19698)
* sialidase [EC:3.2.1.18] (K23550)
* beta-fructofuranosidase [EC:3.2.1.26] (K28898)
